Aox3 (MGI:MGI:1918974)
Organism: Mus musculus
Type: Gene Ontology causal activity model

Annotated activities:
- Aox3 has aldehyde oxidase activity [direct assay: PMID 24358164]
- Aox3 has electron transfer activity [direct assay: PMID 11562361]
- Aox3 has molybdenum ion binding [direct assay: PMID 23019336]
Other statements:
- Aox3 (located in cytosol) [direct assay: PMID 11562361]